Neuronal nicotinic acetylcholine receptor complex, alpha3-alpha5-beta4
Type: complex
Organism: Homo sapiens
Identifier: SIGNOR-C595
Members: CHRNA5, CHRNB4, CHRNA3

Curated causal relations that act on it:
acetylcholine (small molecule) up-regulates the activity of Neuronal nicotinic acetylcholine receptor complex, alpha3-alpha5-beta4 (complex) by chemical activation.
  Evidence (PMID 25460185; Homo sapiens, neuron): Neuronal nicotinic acetylcholine receptors (nAChRs) are a heterogeneous family of pentameric ligand-gated cation channels that are expressed throughout the brain and involved in a wide range of physiological and pathophysiological processes. The nAChR subtypes share a common basic structure, but their biophysical and pharmacological properties depend on their subunit composition, which is therefore central to understanding their function in the nervous system and discovering new subtype selective drugs.The variety of subtypes in the mammalian nervous system, is mainly due to the diversity of the possible combinations of the eleven neuronal subunits (all but α8) expressed in this animal class. nAChR subtypes can be divided into two main classes: 1) αBgtx-sensitive subtypes which can be homomeric or heteromeric, and are made up of the α7, α9 and α10 subunits; and 2) αBtgx-insensitive receptors, which are heteromeric combinations of α2–6 and β2–4 subunits that bind nicotine with high affinity but not αBgtx (Fig. 1B)

nicotine (small molecule) up-regulates the activity of Neuronal nicotinic acetylcholine receptor complex, alpha3-alpha5-beta4 (complex) by chemical activation.
  Evidence (PMID 25460185; Homo sapiens, neuron): Neuronal nicotinic acetylcholine receptors (nAChRs) are a heterogeneous family of pentameric ligand-gated cation channels that are expressed throughout the brain and involved in a wide range of physiological and pathophysiological processes. The nAChR subtypes share a common basic structure, but their biophysical and pharmacological properties depend on their subunit composition, which is therefore central to understanding their function in the nervous system and discovering new subtype selective drugs.The variety of subtypes in the mammalian nervous system, is mainly due to the diversity of the possible combinations of the eleven neuronal subunits (all but α8) expressed in this animal class. nAChR subtypes can be divided into two main classes: 1) αBgtx-sensitive subtypes which can be homomeric or heteromeric, and are made up of the α7, α9 and α10 subunits; and 2) αBtgx-insensitive receptors, which are heteromeric combinations of α2–6 and β2–4 subunits that bind nicotine with high affinity but not αBgtx (Fig. 1B)

CHRNA3 (Neuronal acetylcholine receptor subunit alpha-3) is a component of Neuronal nicotinic acetylcholine receptor complex, alpha3-alpha5-beta4 (complex).
  Evidence (PMID 25460185; Homo sapiens, neuron): Neuronal nicotinic acetylcholine receptors (nAChRs) are a heterogeneous family of pentameric ligand-gated cation channels that are expressed throughout the brain and involved in a wide range of physiological and pathophysiological processes. The nAChR subtypes share a common basic structure, but their biophysical and pharmacological properties depend on their subunit composition, which is therefore central to understanding their function in the nervous system and discovering new subtype selective drugs.The variety of subtypes in the mammalian nervous system, is mainly due to the diversity of the possible combinations of the eleven neuronal subunits (all but α8) expressed in this animal class. nAChR subtypes can be divided into two main classes: 1) αBgtx-sensitive subtypes which can be homomeric or heteromeric, and are made up of the α7, α9 and α10 subunits; and 2) αBtgx-insensitive receptors, which are heteromeric combinations of α2–6 and β2–4 subunits that bind nicotine with high affinity but not αBgtx (Fig. 1B)

CHRNA5 (Neuronal acetylcholine receptor subunit alpha-5) is a component of Neuronal nicotinic acetylcholine receptor complex, alpha3-alpha5-beta4 (complex).
  Evidence (PMID 25460185; Homo sapiens, neuron): Neuronal nicotinic acetylcholine receptors (nAChRs) are a heterogeneous family of pentameric ligand-gated cation channels that are expressed throughout the brain and involved in a wide range of physiological and pathophysiological processes. The nAChR subtypes share a common basic structure, but their biophysical and pharmacological properties depend on their subunit composition, which is therefore central to understanding their function in the nervous system and discovering new subtype selective drugs.The variety of subtypes in the mammalian nervous system, is mainly due to the diversity of the possible combinations of the eleven neuronal subunits (all but α8) expressed in this animal class. nAChR subtypes can be divided into two main classes: 1) αBgtx-sensitive subtypes which can be homomeric or heteromeric, and are made up of the α7, α9 and α10 subunits; and 2) αBtgx-insensitive receptors, which are heteromeric combinations of α2–6 and β2–4 subunits that bind nicotine with high affinity but not αBgtx (Fig. 1B)

CHRNB4 (Neuronal acetylcholine receptor subunit beta-4) is a component of Neuronal nicotinic acetylcholine receptor complex, alpha3-alpha5-beta4 (complex).
  Evidence (PMID 25460185; Homo sapiens, neuron): Neuronal nicotinic acetylcholine receptors (nAChRs) are a heterogeneous family of pentameric ligand-gated cation channels that are expressed throughout the brain and involved in a wide range of physiological and pathophysiological processes. The nAChR subtypes share a common basic structure, but their biophysical and pharmacological properties depend on their subunit composition, which is therefore central to understanding their function in the nervous system and discovering new subtype selective drugs.The variety of subtypes in the mammalian nervous system, is mainly due to the diversity of the possible combinations of the eleven neuronal subunits (all but α8) expressed in this animal class. nAChR subtypes can be divided into two main classes: 1) αBgtx-sensitive subtypes which can be homomeric or heteromeric, and are made up of the α7, α9 and α10 subunits; and 2) αBtgx-insensitive receptors, which are heteromeric combinations of α2–6 and β2–4 subunits that bind nicotine with high affinity but not αBgtx (Fig. 1B)